Iron chelation encompasses the ability to support the host response by modulating cellular function and metabolism in various Mtb-infected immune cells
Modulating Iron for Metabolic Support of TB Host Defense. James J. Phelan, et al. Front Immunol. 2018;9:2296. PMC6196273, F1

Iron chelation encompasses the ability to support the host response by modulating cellular function and metabolism in various Mtb-infected immune cells. The use of iron chelators could potentially regulate a host of intracellular networks and support infected host cells by influencing several cellular processes. 1. Iron chelation results in a dysfunctional electron transport chain (ETC) as the ETC relies heavily on iron for optimal cellular function. A dysfunctional ETC could result in decreased production of ROS and a reduced capacity to undergo oxidative phosphorylation potentially promoting glycolysis. 2. Iron chelators have also been previously shown to have direct and indirect bacteriostatic and bactericidal effects on Mtb. 3. Iron chelation directly inhibits prolyl hydroxylase domain (PHD) proteins, proteins that normally function to silence HIF1α, by chelating one of its primary cofactors, iron. 4. Inhibition of the PHD proteins, through iron chelation, leads to the stabilization of HIF1α which can have various effects on cell function. 5. HIF1α plays an important role in promoting cellular survival in an oxygen-deprived microenvironment such as hypoxia. 6. HIF1α can also induce the production of IL1β, an important pro-inflammatory cytokine that helps control Mtb replication, by directly binding to the promotor of pro-IL1β. 6. IFNγ can boost production of nitric oxide (NO), IL1β and prostaglandin (e.g., PGE2) production, via HIF1α. Iron chelation can also inhibit IDO1, a key enzyme in tryptophan metabolism, and promote additional IFNy production. Moreover, iron has been shown to increase the autophagic process. 7. The effect of HIF1α and iron chelators on pentose phosphate pathway (PPP) metabolism remains unclear, however, such alterations in this pathway could be beneficial. Increased NO and superoxide production can help kill unwanted infectious agents, and as the PPP is linked to NADPH and ROS production, decreased activity of this pathway could potentially reduce host injury and increase flux through glycolysis. 8. Iron chelators also encompass the ability to significantly boost glycolysis; such boosts in glycolysis are linked to the production of a host of pro-inflammatory mediators and the expression of various costimulatory molecules which could also link innate and adaptive immunity during Mtb infection. 9. By supporting glycolysis, iron chelators could also simultaneously enhance the activity of both the TCA cycle and glutamine metabolism which are intrinsically linked to the production of succinate, ROS, NO, IL1β, and glutathione. 10. The effect of iron chelation on these cellular processes could also be further augmented when administered in combination with other host directed therapies during Mtb infection. For example, retinoic acid can promote internalization of the transferrin receptor and further limit intracellular iron stores thereby reinforcing the effect of iron chelation. Image produced with the aid of Servier Medical Art software (see copyright license at https://smart.servier.com).
